Organism: Drosophila melanogaster

Ligands in cell-cell communication lists:
side-II: listed by FlyPhoneDB2; high rank; annotation

Receptor: beat-VI